# NVJ1-VAC8 nucleus-vacuole junction complex
Organism: Saccharomyces cerevisiae S288C
Complex Portal accession: CPX-1381
Also called: nucleus-vacuole junction
Assembly: Heterotetramer

Nucleus-vacuole junction complex, a membrane contact site formed between perinuclear and vacuolar membranes. Mediates essential cellular processes such as piecemeal microautophagy of the nucleus (PMN), a selective autophagic recycling process stimulated by carbon or nitrogen starvation through the target of rapamycin signaling pathway. Under these conditions, the region of the nucleus in the vicinity of NVJs invaginates into the vacuolar lumen and forms a bleb-like structure, which is released as a vesicle and eventually degraded by vacuolar hydrolases. NVJs are also involved in lipid metabolism by recruiting the two lipid-modifying enzymes, oxystereol-binding proteins homology OSH1 (P35845) involved in nonvesicular lipid trafficking and the enoyl-CoA reductase TSC13 (Q99190) that mediates the synthesis of very-long-chain fatty acids.

Properties: Self-association of VAC8 is dependent on the interaction with NVJ1. Dissociation of the flexible N-terminal H1 helix from its 12 armadillo repeats (ARM) that form a right-handed superhelical structure, and binding of NVJ1 might induce the reorganization of helices H2 and H3 of ARM1 to form the four-helix bundle structure at the complex interface. An extended loop of NVJ1 binds in an anti-parallel manner to the inner groove generated by the 12 ARMs of VAC8.

Gene Ontology: nuclear outer membrane (GO:0005640); piecemeal microautophagy of nucleus (GO:0034727); lipid metabolic process (GO:0006629)

Components:
1. NVJ1 (Nucleus-vacuole junction protein 1, UniProt P38881), 2 copies
2. VAC8 (Vacuolar protein 8, UniProt P39968), 2 copies

PDB structures: 5xjg
Evidence: physical interaction evidence used in manual assertion (ECO:0000353); intact:EBI-16585039